microRNA: hsa-miR-5197-3p
Species: Homo sapiens
Database: miRTarBase
Content: experimentally tested microRNA to target interactions; genes are those of the organism named

Weak evidence from HITS-CLIP, PMID 19536157 (7):
- CAMK4 (calcium/calmodulin dependent protein kinase IV)
- CDV3 (CDV3 homolog)
- EIF1AD (eukaryotic translation initiation factor 1A domain containing)
- KLHDC10 (kelch domain containing 10)
- PPP1R3E (protein phosphatase 1 regulatory subunit 3E)
- SRSF10 (serine and arginine rich splicing factor 10)
- ZNF706 (zinc finger protein 706)

Weak evidence from HITS-CLIP, PMID 23313552 (3):
AIFM2 C4orf33 SERPINH1

Weak evidence from HITS-CLIP, PMID 23824327 (2):
- SERPINB5 (serpin family B member 5)
- FRMD6 (FERM domain containing 6)

Weak evidence from PAR-CLIP, PMID 20371350 (19):
- CCDC88C (coiled-coil and HOOK domain protein 88C)
- SCOC (short coiled-coil protein)
- ZNF324B (zinc finger protein 324B)
- ZNF689 (zinc finger protein 689)
- CPE (carboxypeptidase E)
- ERBIN (erbb2 interacting protein)
- LIPG (lipase G, endothelial type)
- WRN (WRN RecQ like helicase)
- RPH3A (rabphilin 3A)
- ALG14 (ALG14 UDP-N-acetylglucosaminyltransferase subunit)
- GPR173 (G protein-coupled receptor 173)
- CDC27 (cell division cycle 27)
- SIGLEC14 (sialic acid binding Ig like lectin 14)
- ARMC12 (armadillo repeat containing 12)
- BCOR (BCL6 corepressor)
- SDCBP (syndecan binding protein)
- MOB1A (MOB kinase activator 1A)
- ABITRAM (actin binding transcription modulator)
- KIF5B (kinesin family member 5B)

Weak evidence from PAR-CLIP, PMID 21572407 (8):
- PDCD4 (programmed cell death 4)
- ACVR1 (activin A receptor type 1)
- VCAN (versican)
- ASPNAT (aspartate N-acetyltransferase)
- RPS6KA3 (ribosomal protein S6 kinase A3)
- TMEM192 (transmembrane protein 192)
- RAB10 (RAB10, member RAS oncogene family)
- WDR26 (WD repeat domain 26)

Weak evidence from PAR-CLIP, PMID 22012620 (7):
ETNK1, MIER1, UBE2W, TOMM20, DGAT1, RNF125, CUL3

Weak evidence from PAR-CLIP, PMID 22100165 (11):
- LIMD2 (LIM domain containing 2)
- MOG (myelin oligodendrocyte glycoprotein)
- ZNF431 (zinc finger protein 431)
- MTPAP (mitochondrial poly(A) polymerase)
- MTNAP1 (mitochondrial nucleoid associated protein 1)
- OSBP (oxysterol binding protein)
- TSPAN15 (tetraspanin 15)
- POLI (DNA polymerase iota)
- NUTM2E (NUT family member 2E)
- ARK2C (arkadia (RNF111) C-terminal like ring finger ubiquitin ligase 2C)
- PLXNA2 (plexin A2)

Weak evidence from PAR-CLIP, PMID 22291592 (1):
- BBX (BBX high mobility group box domain containing)

Weak evidence from PAR-CLIP, PMID 23446348 (10):
A1CF AK4 H3C6 HMGN2 MAPRE1 MECP2 NPM3 RIMS3 SLPI TMEM167A

Weak evidence from PAR-CLIP, PMID 23592263 (54):
TPD52L2, RABL2A, HAP1, SFMBT2, FAM107B, PTGFRN, DDT, COMMD5, UBE2G1, SEMA7A, KLF10, ZFP91, CCND1, KDELR1, AHCYL2, DUSP2, C8orf33, KHSRP, PRSS16, TMEM81, SLC7A5, PACSIN1, BCL3, NPM1, BZW1,
GFRAL, TTC14, SLC25A36, ZSWIM4, BTBD3, RPRM, WIPF2, ARMCX6, RAB5B, PIM2, ARHGEF6, GPRC5A, SPAM1, CALR, PPP1R11, AK2, DYRK3, DDB1, P3H2, PAQR5, PTP4A2, KMT2D, RABL2B, FOXL2, TMEM63A,
SAP18, ZNF444, TRAF6, SLC16A6

Weak evidence from PAR-CLIP, PMID 24398324 (8):
BTG2, CHRM3, CLDN12, GCC2, MAPK8IP3, MED13, TNRC6A, ZNF12

Weak evidence from PAR-CLIP, PMID 26701625 (20):
TMEM127, CCT7, MAP2K7, SOWAHC, TRIR, BCL2L1, PPP2R2A, SEC22C, GRB2, PEAK1, PABPN1, GATA2, PALD1, CALM3, SETD1B, SATB2, PTPA, GPR107, TOR4A, CERS2

Weak evidence from PAR-CLIP, PMID 27292025 (13):
AIDA, COX8A, DCBLD2, EIF4EBP2, EIF5AL1, ERGIC1, FIGN, FN3KRP, GPR37L1, NDUFB11, PPP1R21, SMN2, TACO1
